A KEGG ortholog group

Pathways
  Legionellosis (map05134)

Functional classification
  Enzymes > 2. Transferases > 2.7  Transferring phosphorus-containing groups > 2.7.7  Nucleotidyltransferases > 2.7.7.108  protein adenylyltransferase

Name of this ortholog: effector protein DrrA/SidM
KEGG ortholog K15480
Symbol: drrA, sidM
EC: 2.7.7.108

Cross-references
  GO: 0070733 0044600 0005085

References
  Shin S and Roy CR. Host cell processes that influence the intracellular survival of Legionella pneumophila. Cell Microbiol 10:1209-20 (2008) doi:10.1111/j.1462-5822.2008.01145.x
  Ensminger AW and Isberg RR. Legionella pneumophila Dot/Icm translocated substrates: a sum of parts. Curr Opin Microbiol 12:67-73 (2009) doi:10.1016/j.mib.2008.12.004
  Hubber A and Roy CR. Modulation of host cell function by Legionella pneumophila type IV effectors. Annu Rev Cell Dev Biol 26:261-83 (2010) doi:10.1146/annurev-cellbio-100109-104034
